Organism: Homo sapiens

Regulation collected from pathway and interaction resources:
1. GAD1+SLC32A1 complex acts on [this complex] [CellChatDB, CellPhoneDB; PMID 23038269, 34417930]
2. GAD1+SLC6A1 complex acts on [this complex] [CellChatDB, CellPhoneDB; PMID 23038269, 34417930]
3. GAD1+SLC6A11 complex acts on [this complex] [CellChatDB, CellPhoneDB; PMID 23038269, 34417930]
4. GAD1+SLC6A12 complex acts on [this complex] [CellChatDB, CellPhoneDB; PMID 23038269, 34417930]
5. GAD1+SLC6A13 complex acts on [this complex] [CellChatDB, CellPhoneDB; PMID 23038269, 34417930]
6. GAD1+SLC6A6 complex acts on [this complex] [CellChatDB, CellPhoneDB; PMID 23038269, 34417930]
7. GAD1+SLC6A8 complex acts on [this complex] [CellChatDB, CellPhoneDB; PMID 23038269, 34417930]
8. GAD2+SLC32A1 complex acts on [this complex] [CellChatDB, CellPhoneDB; PMID 23038269, 34417930]
9. GAD2+SLC6A1 complex acts on [this complex] [CellChatDB, CellPhoneDB; PMID 23038269, 34417930]
10. GAD2+SLC6A11 complex acts on [this complex] [CellChatDB, CellPhoneDB; PMID 23038269, 34417930]
11. GAD2+SLC6A12 complex acts on [this complex] [CellChatDB, CellPhoneDB; PMID 23038269, 34417930]
12. GAD2+SLC6A13 complex acts on [this complex] [CellChatDB, CellPhoneDB; PMID 23038269, 34417930]
13. GAD2+SLC6A6 complex acts on [this complex] [CellChatDB, CellPhoneDB; PMID 23038269, 34417930]
14. GAD2+SLC6A8 complex acts on [this complex] [CellChatDB, CellPhoneDB; PMID 23038269, 34417930]

Intercellular roles and location: cell surface, ion channel, plasma membrane, receptor, transmembrane, transporter

Target: GABRA5+GABRB3+GABRG2
Identifier: complex of P18507_P28472_P31644